SH3BP2
Type: protein
Organism: Homo sapiens
Identifier: P78314
Protein name: SH3 domain-binding protein 2

Curated causal relations that act on it:
- SYK (Tyrosine-protein kinase SYK) up-regulates the activity of SH3BP2 by phosphorylation at Tyr448 (GDDSDEDyEKVPLPN), Tyr183 (HDDEDDSyLEPDSPE), Tyr174 (YPTDNEDyEHDDEDD).
  Evidence (PMID 12709437; Chlorocebus aethiops, COS cell): By using the transient expression system in COS-7 cells, we have demonstrated that 3BP2 was predominantly phosphorylated on Tyr174, Tyr183, and Tyr446 when it was coexpressed with Syk.
  Evidence (PMID 12709437; Chlorocebus aethiops, COS cell): By using the transient expression system in COS-7 cells, we have demonstrated that 3BP2 was predominantly phosphorylated on Tyr174, Tyr183, and Tyr446 when it was coexpressed with Syk
- PTPN6 (Tyrosine-protein phosphatase non-receptor type 6) down-regulates SH3BP2 by dephosphorylation.
  Evidence (PMID 16649996; Homo sapiens): Shp-1 dephosphorylates 3bp2 and potentially downregulates 3bp2-mediated t cell antigen receptor signaling
- PTPN6 (Tyrosine-protein phosphatase non-receptor type 6) down-regulates the activity of SH3BP2 by dephosphorylation at Tyr448 (GDDSDEDyEKVPLPN).
  Evidence (PMID 16649996; Homo sapiens): Shp-1 dephosphorylates 3bp2 and potentially downregulates 3bp2-mediated t cell antigen receptor signaling adaptor protein 3BP2 serves as a binding protein and a physiological substrate of SHP-1. 3BP2 is phosphorylated on tyrosyl residue 448 in response to TCR activation, and the phosphorylation is required for T c